A compound

Properties
  Formula: CH2XR

Reactions
  this compound + H2O <=> Primary alcohol + Halide (R02337, EC 3.8.1.5)

This compound is 1-Haloalkane.
KEGG compound C01872

Comment
  Generic compound in reaction hierarchy

Cross-references
  PubChem: 4986
  ChEBI: 18060
